flnca (ZFIN:ZDB-GENE-070503-1)
GO-CAM causal activity model. Organism: Danio rerio.

Annotated activities:
- flnca acts causally upstream of or within locomotory behavior [PMID 25866181]
- flnca acts causally upstream of or within muscle cell cellular homeostasis [PMID 22706277]